Was: innate immunity interactions
Curated in InnateDB. Organism: Mus musculus.

Fyb interacts with Was (physical association). anti bait coimmunoprecipitation, macrophage, ascites, PMID 11739662
Was interacts with Btk (physical association). two hybrid, PMID 15102471; anti tag coimmunoprecipitation, macrophage, bone marrow cell, PMID 22253930; pull down, macrophage, bone marrow cell, PMID 22253930
Was interacts with Evl (physical association). anti bait coimmunoprecipitation, macrophage, ascites, PMID 11739662
Was interacts with Lcp2 (physical association). anti bait coimmunoprecipitation, macrophage, ascites, PMID 11739662
Was interacts with Nck1 (physical association). two hybrid, PMID 15102471; anti bait coimmunoprecipitation, macrophage, ascites, PMID 11739662
Was interacts with Wipf1 (physical association). two hybrid, PMID 15102471; anti bait coimmunoprecipitation, macrophage, bone marrow cell, PMID 22253930